Alanine metabolism in Acetobacter fabarum
Subsystem of Ankrah2021 - Genome scale metabolic model of Drosophila gut microbe Acetobacter fabarum (BioModels MODEL2002040002), a genome-scale metabolic model of Acetobacter fabarum. It holds 3 reactions and 4 genes.

- L-Alanine <=> D-Alanine in the cytoplasm. Alanine racemase (EC 5.1.1.1), encoded by HK20_02410.
- D-Alanine + FAD + H2O => FADH2 + Ammonium + Pyruvate in the cytoplasm. D-Amino acid dehydrogenase (EC 1.4.99.6), encoded by HK20_02405 or HK20_09615.
- L-Alanine + Glyoxylate => Glycine + Pyruvate in the cytoplasm. Alanine glyoxylate aminotransferase  irreversible (EC 2.6.1.44), encoded by HK20_04960.

Genes: HK20_02410, HK20_02405, HK20_09615, HK20_04960